Reaction: Periplasmic O antigen group O:9 46 27 polysaccharide with a long chain length (25 repeat units + 24 undecaprenyl diphosphate = 25 Undecaprenyl-diphosphate-galactose-(alpha 1->3)-rhamnose-(alpha 1->4)-mannose-(alpha1->3)-tyvelose
Not balanced or not checked.
Compounds:
- Periplasmic O antigen group O:9 46 27 polysaccharide with a long chain length (25 repeat units (MNXM1092414; biggM:OA9_46_27__L)
- undecaprenyl diphosphate (MNXM1364680; chebi:53042), C55H92O7P2, charge 0, SMILES CC(C)=CCCC(C)=CCCC(C)=CCCC(C)=CCCC(C)=CCCC(C)=CCCC(C)=CCCC(C)=CCCC(C)=CCCC(C)=CCCC(C)=CCOP(=O)(O)OP(=O)(O)O
- Undecaprenyl-diphosphate-galactose-(alpha 1->3)-rhamnose-(alpha 1->4)-mannose-(alpha1->3)-tyvelose (MNXM1094353; biggM:udcdpgal_a1_3_rmn_a1_4_man_a1_3_tyv)

The same reaction in each source database:
- BiGG: 24 Undecaprenyl diphosphate + Periplasmic O antigen group O:9 46 27 polysaccharide with a long chain length (25 repeat units = 25 Undecaprenyl-diphosphate-galactose-(alpha 1->3)-rhamnose-(alpha 1->4)-mannose-(alpha1->3)-tyvelose

Names: O-antigen group O:9 46 27 polymerase yielding a long O antigen length (25 repeat units)

Source identifiers: BiGG OA9_46_27PL
MetaNetX MNXR160135
